disintegrin and metalloproteinase domain-containing protein 26
KEGG ortholog K08613
Symbol: ADAM26
EC: 3.4.24.-

[Functional classification]
- KEGG Orthology (KO) > Brite Hierarchies > Protein families: metabolism > Peptidases and inhibitors
- Peptidases and inhibitors > Metallo peptidases > Family M12: astacin/adamalysin family

[Genes in model organisms]
- Mus musculus (house mouse): Adam26a, Adam34
- Rattus norvegicus (rat): Adam34

[References]
- Zhu GZ et al. Identification of four novel ADAMs with potential roles in spermatogenesis and fertilization. Gene 234:227-37 (1999) doi:10.1016/S0378-1119(99)00208-5
